MDH2: innate immunity interactions
Curated in InnateDB. Organism: Homo sapiens.

CDK2 interacts with MDH2 (physical association). coimmunoprecipitation, embryonic stem cell line, PMID 21319273; affinity chromatography technology, PMID 21319273